ModelSEED biochemistry: reactions without an EC number (Primary Database) (part 108 of 108)

21104 reactions.

H2O + beta-Gal-(1->6)-beta-Gal-(1->6)-Gal <=> Galactose + (1,6)-beta-galactobiose
  unnamed reaction, rxn60630; dG'0 -0.1 +/- 0.6 kcal/mol (eQuilibrator); MetaCyc RXN-21049
Acceptor + (4S,8R,16R)-2,13,16,20-tetrahydroxy-7,9-dioxapentacyclo[10.8.0.0(3,10).0(4,8).0(14,19)]icosa-1(12),2,5,10,13,19-hexaen-18-one <=> H2O + Donor-H2 + 16-deoxyversicolorin A
  unnamed reaction, rxn60631; MetaCyc RXN-21577; not balanced as written (CPDFORMERROR)
S-Adenosyl-L-methionine + Palmitoleoyl-lipid <=> S-Adenosyl-homocysteine + H+ + a [phospholipid]-8-(2-hexylcyclopropyl)octanoate
  unnamed reaction, rxn60632; MetaCyc RXN1G01-65
Inosine + XAN => Xanthosine
  unnamed reaction, rxn60633; MetaCyc RXN-22629; not balanced as written (MI:C:-5/H:-4/N:-4/O:-1)
Lecithin + L-1-PHOSPHATIDYL-ETHANOLAMINE <=> H+ + 2-Acylglycero-Phosphocholines + N-Acylphosphatidylethanolamines
  unnamed reaction, rxn60634; MetaCyc RXN-20510
Acetyl-CoA + a mannosylerythritol lipid C <=> CoA + a mannosylerythritol lipid A
  unnamed reaction, rxn60635; MetaCyc RXN-23187
GSH + thiarsahydroxy-[arsenate reductase] <=> H2O + S-glutathionyl-thiarsahydroxy-[arsenate reductase]
  unnamed reaction, rxn60636; MetaCyc RXN-21025
O2 + flavokermesate <=> kermesate
  unnamed reaction, rxn60637; MetaCyc RXN-21542; not balanced as written (MI:H:-1/O:-1|CI:-1)
ergothioneyl-D-alpha-D-lincosamide + (4-propyl-L-prolyl)-[4-propyl-L-proline-carrier protein] <=> H+ + ergothioneyl-N-demethyllincomycin + a holo-[4-propyl-L-proline-carrier protein]
  demethyllincomycin synthase, rxn60638; MetaCyc RXN-12851
ATP + 6 NADPH + S-Adenosyl-L-methionine + Acetyl-CoA + L-Phenylalanine + 8 H+ + 5 Malonyl-CoA => 4 H2O + 6 NADP + 6 CoA + 5 CO2 + PPi + AMP + S-Adenosyl-homocysteine + 5-benzyl-4-hydroxy-3-[(2R,6E,8E)-2-methyldeca-6,8-dienoyl]-1,5-dihydropyrrol-2-one
  unnamed reaction, rxn60639; MetaCyc RXN-23170
Adenosine 3-5-bisphosphate + H+ + 7-deoxycylindrospermopsin => 3-phosphoadenylylsulfate + desulfo-7-deoxycylindrospermopsin
  unnamed reaction, rxn60640; MetaCyc RXN-20449
H+ + L-1-PHOSPHATIDYL-ETHANOLAMINE + core oligosaccharide-lipid A (E. coli K-12 core type) (no GlcNAc) <=> 1,2-Diacyl-sn-glycerol + lipid A-core-pyrophosphoethanolamine
  unnamed reaction, rxn60641; MetaCyc RXN-14379
H+ + alpha-aminophenyl glyoxylate => CO2 + O-aminobenzaldehyde
  unnamed reaction, rxn60642; MetaCyc RXN-3945
NADP + TRANS-D2-ENOYL-COA <=> NADPH + H+ + 2-trans-4-cis-dienoyl-CoAs
  unnamed reaction, rxn60643; MetaCyc RXN-20995; not balanced as written (MI:C:1/H:2)
H2O + a [hydroxymethylbilane synthase] ES4 intermediate <=> Hydroxymethylbilane + a holo-[hydroxymethylbilane synthase]
  unnamed reaction, rxn60644; MetaCyc RXN-21525
2 beta-D-Gal-(1->3)-alpha-L-FucNAc-(1->3)-alpha-D-GlcNAc-PP-undecaprenol <=> H+ + Bactoprenyl diphosphate + Escherichia coli serotype O:15 O antigen
  unnamed reaction, rxn60645; MetaCyc RXN-22072; not balanced as written (MI:C:22/H:35/N:2/O:14/R:1)
Inulobiose => H2O + DFA III
  unnamed reaction, rxn60646; MetaCyc RXN-22585
S-Adenosyl-L-methionine + 2-Deoxystreptamine <=> S-Adenosyl-homocysteine + H+ + hyosamine
  unnamed reaction, rxn60647; MetaCyc RXN-23148
H2O + 3-Prime-Phosphate-Terminated-DNAs <=> Phosphate + 3-Hydroxy-Terminated-DNAs
  unnamed reaction, rxn60648; MetaCyc RXN-20426
UDP-glucose + Gitoxin <=> UDP + H+ + purpurea glycoside B
  unnamed reaction, rxn60649; dG'0 -1.4 +/- 0.6 kcal/mol (eQuilibrator); MetaCyc RXN-20974
6 Isopentenyldiphosphate + Geranylgeranyl diphosphate <=> 6 PPi + tri-trans,hexa-cis-decaprenyl diphosphate
  unnamed reaction, rxn60650; MetaCyc RXN-21508; not balanced as written (CI:10000003)
H2O + PLP-D-cycloserine isoxazolidinone => [(2R)-3-(aminooxy)-propan-2-yl]-amino-PLP
  unnamed reaction, rxn60651; MetaCyc RXN-22548
Glycine + SEP-327 <=> H2O + SEP-384
  unnamed reaction, rxn60652; dG'0 2.5 +/- 0.6 kcal/mol (eQuilibrator); MetaCyc RXN-23132
H+ + 4beta-carboxycyclolaudenol <=> CO2 + 4alpha, 14alpha-dimethyl ergosta-8,25(27)-dienol
  unnamed reaction, rxn60653; MetaCyc RXN-20411
H2O + amicoumacin C => H+ + amicoumacin B
  unnamed reaction, rxn60654; dG'0 -7.7 +/- 0.7 kcal/mol (eQuilibrator); MetaCyc RXN-20945
O2 + Anandamide + Reduced flavin <=> H2O + H+ + Flavin + N-(20-hydroxy-5Z,8Z,11Z,14Z-eicosatetraenoyl)-ethanolamine
  unnamed reaction, rxn60655; MetaCyc RXN66-665
2 UDP-N-acetyl-D-mannosamine + N-Acetyl-beta-D-mannosaminyl-1,4-N-acetyl-D- glucosaminyldiphosphoundecaprenol <=> 2 UDP + 2 H+ + beta-D-ManNAc-(1->3)-beta-D-ManNAc-(1->4)-beta-D-ManNAc-(1->4)-alpha-D-GlcNAc-PP-Und
  unnamed reaction, rxn60656; MetaCyc RXN-22041
2 S-Adenosyl-L-methionine + Reduced-flavodoxins + 8-Methylmenaquinones <=> S-Adenosyl-homocysteine + L-Methionine + 5'-Deoxyadenosine + Oxidized-flavodoxins + a 7,8-dimethylmenaquinone
  unnamed reaction, rxn60657; MetaCyc RXN-23115; not balanced as written (CI:-2)
Sphingoids + an ultra-long-chain omega-hydroxy fatty acyl-CoA <=> CoA + H+ + an ultra-long-chain omega-hydroxyceramide
  unnamed reaction, rxn60658; MetaCyc RXN-20395
H2O + Lavandulyl diphosphate => PPi + lavandulol
  unnamed reaction, rxn60659; MetaCyc RXN-20924
Tomatidine + UDP-D-galactopyranose <=> UDP + H+ + tomatidine galactoside
  unnamed reaction, rxn60660; dG'0 -1.5 +/- 0.5 kcal/mol (eQuilibrator); MetaCyc RXN18C3-9
O2 + L-Phenylalanine + Tetrahydropteridine <=> L-Tyrosine + a 4a-hydroxytetrahydropteridine
  unnamed reaction, rxn60661; MetaCyc RXN66-569; not balanced as written (MI:C:3/H:6/N:1/O:3/R:1)
Acceptor + 1-hydroxy-5alpha-androstan-3,17-dione <=> Donor-H2 + 5alpha-androstan-1,3,17-trione
  unnamed reaction, rxn60662; MetaCyc RXN-21465; not balanced as written (CPDFORMERROR)
UDP-glucose + Salicylaldehyde => UDP + H+ + 2-formylphenyl beta-D-glucopyranoside
  unnamed reaction, rxn60663; dG'0 -18.4 +/- 0.5 kcal/mol (eQuilibrator); MetaCyc RXN-18821
H+ + Acetaldehyde + 2-Oxobutyrate <=> H2O + sotolon
  unnamed reaction, rxn60664; MetaCyc RXN-22021
O2 + 7S-hydroxy-(4Z,8E,10Z,13Z,16Z,19Z)-docosahexaenoate => (7S,17S)-HHpDHA
  unnamed reaction, rxn60665; MetaCyc RXN-23027
2-Methylbutyryl-CoA + sucrose-3-lauroyl-4-isovalerate <=> CoA + sucrose-3-lauroyl-4-isovaleroyl-3'-isovalerate
  sucrose 3-lauroyl-4-isovaleroyl-3'-(2-methyl)butyryltransferase, rxn60666; dG'0 0.2 +/- 0.6 kcal/mol (eQuilibrator); MetaCyc RXN18C3-48
NAD + Putrescine => NADH + H+ + 4-iminobutan-1-amine
  unnamed reaction, rxn60667; MetaCyc RXN-21435
NADP + 11-oxodihydrotestosterone <=> NADPH + H+ + 5alpha-Androstane-3,11,17-trione
  unnamed reaction, rxn60668; dG'0 2.2 +/- 0.4 kcal/mol (eQuilibrator); MetaCyc RXN-22006
Long-Chain-Aldehydes <=> CO + Long-Chain-Alkanes
  unnamed reaction, rxn60669; MetaCyc RXN-13281; not balanced as written (MI:C:1/H:3|CI:1)
H2O + H+ + Aldicarb => CO2 + Methanamine + aldicarb oxime
  unnamed reaction, rxn60670; MetaCyc RXN-22494
H2O + LTA4 <=> (5S,6R)-dihydroxy-(7E,9E,11Z,14Z)-eicosatetraenoate
  unnamed reaction, rxn60671; dG'0 3.8 +/- 0.7 kcal/mol (eQuilibrator); MetaCyc RXN-23006
Triglyceride + an ultra-long-chain omega-hydroxyceramide <=> Diacylglycerides + an acylceramide
  unnamed reaction, rxn60672; MetaCyc RXN-20362; not balanced as written (MI:C:11/H:22/O:-2)
Oxidized glutathione <=> GSH + S-Sulfanylglutathione
  unnamed reaction, rxn60673; MetaCyc RXN-20884; not balanced as written (MI:H:2/S:1)
Decanoyl-CoA + sucrose mono-4-isovalerate <=> CoA + sucrose-3-decanoyl-4-isovalerate
  sucrose-4-isovalerate-3-decanoyltransferase, rxn60674; dG'0 0.2 +/- 0.6 kcal/mol (eQuilibrator); MetaCyc RXN18C3-32
H2O + (7E,9E,11Z,13E,15S)-(5S,6S)-5,6-epoxyicosa-15-hydroxy-7,9,11,13-tetraenoate <=> LXA4
  unnamed reaction, rxn60675; dG'0 3.8 +/- 0.7 kcal/mol (eQuilibrator); MetaCyc RXN66-491
26-amino-furostanol => H2O + dehydrotomatidine
  unnamed reaction, rxn60676; MetaCyc RXN-21391
Diol + NAD-P-OR-NOP <=> H+ + 3alpha-Hydroxy-5beta-pregnane-20-one + NADH-P-OR-NOP
  unnamed reaction, rxn60677; MetaCyc RXN-21986
H2O + a cobinamide <=> 1-Aminopropan-2-ol + an upper-ligand--cobyrate
  unnamed reaction, rxn60678; MetaCyc RXN-22474
Cx-SAM + a [protein] C-terminal L-alaninyl-(2S)-2-amino-2-sulfanylacetate <=> S-Adenosyl-homocysteine + H+ + a [protein] C-terminal L-alaninyl-thia-L-glutamate
  unnamed reaction, rxn60679; MetaCyc RXN-22984
(3R)-3-hydroxytetratriacontanoyl-CoA <=> H2O + trans-tetratriaconta-2-enoyl-CoA
  unnamed reaction, rxn60680; dG'0 0.6 +/- 0.4 kcal/mol (eQuilibrator); MetaCyc RXN-20346
3-hydroxy-3-methylbutanenitrile <=> H2O + 3-methyl-2-butenenitrile
  unnamed reaction, rxn60681; dG'0 1.6 +/- 0.5 kcal/mol (eQuilibrator); MetaCyc RXN-20859
O2 + H+ + NADH-P-OR-NOP + beta-cembratriene-ol <=> H2O + NAD-P-OR-NOP + 2,7,11-cembratriene-4,6-diol, beta-isomer
  unnamed reaction, rxn60682; MetaCyc RXN18C3-23
H2O + H+ + Monuron => CO2 + (CH3)2NH + 4-Chloroaniline
  unnamed reaction, rxn60683; MetaCyc RXN-21371
Acetyl-CoA + alpha-D-Gal-(1->6)-alpha-D-Gal-(1->4)-[beta-D-Glc-(1->3)]-alpha-D-GalNAc-(1->3)-alpha-D-GalNAc-diphospho-ditrans,octacis-undecaprenol <=> CoA + alpha-D-Gal-(1->6)-alpha-D-Gal-(1->4)-[beta-D-Glc-(1->3)]-alpha-D-GalNAc-(1->3)-6-O-acetyl-alpha-D-GalNAc-diphospho-ditrans,octacis-undecaprenol
  unnamed reaction, rxn60684; dG'0 0.1 +/- 0.6 kcal/mol (eQuilibrator); MetaCyc RXN-21970
H2O + a dipeptidyl-peptidase substrate <=> H+ + DIPEPTIDES + Peptides-holder
  unnamed reaction, rxn60685; MetaCyc RXN-22457
H2O + DNA-with-Uracils <=> Uracil + DNA-containing-abasic-Sites
  unnamed reaction, rxn60686; MetaCyc RXN0-2584; not balanced as written (MI:C:10/H:14/O:10/P:2/R:2|CI:-2)
NADH + O2 + H+ + beta-Carotene => H2O + NAD + (2S)-hydroxy-all-trans-beta-carotene
  unnamed reaction, rxn60687; MetaCyc RXN-20330
H2O + UDP-3-O-[(3R)-3-hydroxydecanoyl]-N-acetyl-alpha-D-glucosamine <=> Acetate + UDP-3-O-[(3R)-3-hydroxydecanoyl]-alpha-D-glucosamine
  unnamed reaction, rxn60688; dG'0 -2.6 +/- 0.6 kcal/mol (eQuilibrator); MetaCyc RXN-20788
2-Methylbutyryl-CoA + sucrose-2-(2-methyl)butyryl-4-(2-methyl)butyryl-3-(4-methyl)pentanoate <=> CoA + sucrose-2-(2-methyl)butyryl-4-(2-methyl)butyryl-3-(4-methyl)pentanoyl-6-(2-methyl)butyrate
  unnamed reaction, rxn60689; dG'0 -1.3 +/- 0.6 kcal/mol (eQuilibrator); MetaCyc RXN18C3-110
O2 + 2 H+ + 2 Reduced-ferredoxins + a 1,1-dimethyl-3-phenylurea <=> H2O + Formaldehyde + 2 Oxidized-ferredoxins + a 1-methyl-3-phenylurea
  unnamed reaction, rxn60690; MetaCyc RXN-21353
UDP-D-galactopyranose + beta-D-Glc-(1->3)-alpha-D-GalNAc-PP-Und <=> UDP + H+ + beta-D-Gal-(1->4)-beta-D-Glc-(1->3)-alpha-D-GalNAc-PP-Und
  unnamed reaction, rxn60691; dG'0 -1.5 +/- 0.5 kcal/mol (eQuilibrator); MetaCyc RXN-21954
2 alpha-DQui4NBuS3OH-(1->4)-beta-D-GalNAc-(1->4)-alpha-L-Rha-(1->3)-alpha-D-GlcNAc6Ac-PP-Und <=> H+ + Bactoprenyl diphosphate + Escherichia coli serotype O:49 O antigen
  unnamed reaction, rxn60692; MetaCyc RXN-22421; not balanced as written (MI:C:34/H:54/N:3/O:20/R:1)
Phosphate + 4''-carbamoyl-ansamitocinoside P3 => Carbamoylphosphate + ansamitocinoside P3
  unnamed reaction, rxn60693; MetaCyc RXN-22942
Acceptor + prochaxamycin <=> Donor-H2 + 3-demethylchaxamycin A
  unnamed reaction, rxn60694; MetaCyc RXN-20284; not balanced as written (CPDFORMERROR)
H2O + 7-HDoHE => 2 GSH + (7S)-hydroperoxy-(4Z,8E,10Z,13Z,16Z,19Z)-docosahexaenoate
  unnamed reaction, rxn60695; MetaCyc RXN-23504; not balanced as written (MI:C:-20/H:-30/N:-6/O:-12/S:-2|CI:2)
4-Hydroxy-2-oxohexanoate <=> H2O + (2Z)-2-hydroxyhexa-2,5-dienoate
  unnamed reaction, rxn60696; dG'0 5.1 +/- 0.5 kcal/mol (eQuilibrator); MetaCyc RXN-20764
Donor-H2 + 6-Hydroxylaminopurine <=> H2O + Adenine + Acceptor
  unnamed reaction, rxn60697; MetaCyc RXN0-7398; not balanced as written (CPDFORMERROR)
GDP-mannose + alpha-D-Man-(1->2)-beta-D-Man-(1->3)-alpha-D-GalNAc-PP-Und <=> GDP + H+ + alpha-D-Man-(1->2)-alpha-D-Man-(1->2)-beta-D-Man-(1->3)-alpha-D-GalNAc-diphospho-ditrans,octacis-undecaprenol
  unnamed reaction, rxn60698; MetaCyc RXN-21938
S + Arsenite <=> H+ + sulfanylarsonate
  unnamed reaction, rxn60699; dG'0 0.0 +/- 2.1 kcal/mol (dGPredictor); MetaCyc RXN-22402
O2 + H+ + Rifamycin => H2O2 + Rifamycin S
  unnamed reaction, rxn60700; MetaCyc RXN-20243
NAD-P-OR-NOP + (S)-8-oxocitronellyl enol <=> H+ + 8-Oxogeranial + NADH-P-OR-NOP
  unnamed reaction, rxn60701; MetaCyc RXN-20745
O2 + 2 tRNA-uridine34 <=> 2 5-HYDROXYU34-TRNA
  unnamed reaction, rxn60702; MetaCyc RXN0-7349
NAD + 2-methylmercaptoethanol <=> NADH + H+ + 2-(methylsulfanyl)acetaldehyde
  unnamed reaction, rxn60703; dG'0 6.9 +/- 0.3 kcal/mol (eQuilibrator); MetaCyc RXN-21319
Acceptor + 3-phenylpropionyl-CoA <=> Cinnamoyl-CoA + Donor-H2
  unnamed reaction, rxn60704; MetaCyc R242-RXN; not balanced as written (CPDFORMERROR)
GDP-mannose + beta-D-Glc-(1->3)-alpha-D-GlcNAc-diphospho-ditrans,octacis-undecaprenol <=> GDP + H+ + beta-D-Man-(1->3)-beta-D-Glc-(1->3)-alpha-D-GlcNAc-PP-Und
  unnamed reaction, rxn60705; MetaCyc RXN-21922
Acetyl-CoA + (3-amino-4-hydroxyphenyl)(methyl)arsinate <=> CoA + (3-acetamido-4-hydroxyphenyl)(methyl)arsinate
  unnamed reaction, rxn60706; MetaCyc RXN-22364
H2O + beta-D-glucosyl-(1<->1')-N-hexadecanoylsphing-4-enine <=> D-Glucose + sphing-4-enine-16-ceramide
  unnamed reaction, rxn60707; dG'0 -3.0 +/- 0.5 kcal/mol (eQuilibrator); MetaCyc RXN-22895
3-phosphoadenylylsulfate + chondroitin-[core protein] <=> Adenosine 3-5-bisphosphate + H+ + CHONDROITIN-4-SULFATE
  unnamed reaction, rxn60708; MetaCyc CHONDROITIN-4-SULFOTRANSFERASE-RXN; not balanced as written (MI:H:-1/O:3/S:1|CI:-1)
Cholesterol + Nervonoyl-CoA <=> CoA + cholesteryl nervonate
  unnamed reaction, rxn60709; dG'0 0.2 +/- 0.6 kcal/mol (eQuilibrator); MetaCyc RXN-20222
O2 + Linolenate + Reduced flavin <=> H+ + Flavin + 12,13-dihydroxyoctadeca-9,15-dienoate
  unnamed reaction, rxn60710; MetaCyc RXN-23467
O2 + FADH2 + 6-chloropyridine-2,3,5-triol => H2O + FAD + H+ + Cl- + 3,6-dihydroxypyridine-2,5-dione
  unnamed reaction, rxn60711; MetaCyc RXN-20729
H+ + (2S)-2-(carboxyamino)-3-(methylamino)propanoate => CO2 + 3-Methylamino-L-alanine
  unnamed reaction, rxn60712; MetaCyc RXN-21302
beta-D-Gal-(1->3)-alpha-D-GalNAc-diphospho-ditrans,octacis-undecaprenol + an NDP-D-ribose <=> Nucleoside-Diphosphates + beta-D-Ribf-(1->4)-beta-D-Gal-(1->3)-alpha-D-GalNAc-diphospho-ditrans,octacis-undecaprenol
  unnamed reaction, rxn60713; MetaCyc RXN-21905
Antimonite => H3SbO3
  unnamed reaction, rxn60714; dG'0 -99.9 +/- 1.8 kcal/mol (dGPredictor); MetaCyc RXN-22328
a diglucosylcaldarchaetidylinositol <=> a glucosyl-caldito-caldarchaetidylinositol
  unnamed reaction, rxn60715; MetaCyc RXN-22877
Prostaglandin D1 => 13,14-dihydro-15-oxo-prostaglandin E1
  unnamed reaction, rxn60716; dG'0 -9.2 +/- 0.3 kcal/mol (eQuilibrator); MetaCyc RXN-23449
L-Glutamate + GTP + oxidized coenzyme F420-5 <=> Phosphate + GDP + H+ + oxidized coenzyme F420-6
  unnamed reaction, rxn60717; MetaCyc RXN-20713
linoleic acid hydroperoxide <=> (13R)-hydroperoxy-(9Z,11E)-octadecadienoate
  unnamed reaction, rxn60718; MetaCyc RXN-21284
dTDP-D-beta-fucofuranose + beta-6DManHep-(1->3)-beta-D-Fucf-(1->3)-beta-6DManHep-(1->3)-alpha-D-GlcNAc-PP-undecaprenol <=> H+ + dTDP + beta-D-Fucf-(1->3)-beta-6DManHep-(1->3)-beta-D-Fucf-(1->3)-beta-6DManHep-(1->3)-alpha-D-GlcNAc-PP-undecaprenol
  unnamed reaction, rxn60719; dG'0 -4.0 +/- 0.7 kcal/mol (eQuilibrator); MetaCyc RXN-22308
O2 + Reduced flavin + 6-deoxo-28-nortyphasterol <=> H2O + H+ + Flavin + 6-deoxo-28-norcastasterone
  unnamed reaction, rxn60720; MetaCyc RXN-22861
O2 + 15(S)-HETE + Donor-H2 <=> H2O + Acceptor + 8,15-diHETE
  unnamed reaction, rxn60721; MetaCyc RXN-23430; not balanced as written (CPDFORMERROR)
GSH + S-(S-glutathionyl)-L-cysteine residue <=> L-Cysteine-Desulfurases
  unnamed reaction, rxn60722; MetaCyc RXN-20696; not balanced as written (MI:C:-20/H:-30/N:-6/O:-12/S:-2|CI:2)
LACT + 2 Cytochromes-C-Oxidized <=> 2 H+ + 3-Ketolactose + 2 Cytochromes-C-Reduced
  unnamed reaction, rxn60723; MetaCyc LACTOSE-DEHYDRO-RXN
UDP-glucose + MMFT-4 <=> UDP + H+ + MMFT-5
  unnamed reaction, rxn60724; dG'0 -1.4 +/- 0.6 kcal/mol (eQuilibrator); MetaCyc RXN-21256
GDP-beta-L-fucose + beta-D-Gal-(1->3)-alpha-D-Gal-(1->3)-alpha-D-GlcNAc-diphospho-ditrans,octacis-undecaprenol <=> GDP + H+ + alpha-L-Fuc-(1->2)-beta-D-Gal-(1->3)-alpha-D-Gal-(1->3)-alpha-D-GlcNAc-PP-Und
  unnamed reaction, rxn60725; dG'0 -2.1 +/- 0.6 kcal/mol (eQuilibrator); MetaCyc RXN-21873
Acetyl-CoA + S-(long-chain fatty acyl)-L-cysteine residue <=> 3-Oxoacyl-CoA + PROT-CYS
  unnamed reaction, rxn60726; MetaCyc RXN-20150
NADPH + 2 H+ + prostaglandin K2 => NADP + Prostaglandin D2
  unnamed reaction, rxn60727; MetaCyc RXN-23408
DAHP <=> 3-deoxy-D-arabino-heptulopyranuronate 7-phosphate
  unnamed reaction, rxn60728; dG'0 -1.0 +/- 0.3 kcal/mol (eQuilibrator); MetaCyc RXN-20673
O2 + 2-Oxoglutarate + N3-Methylcytosine-32-tRNA-Sers <=> CO2 + Succinate + Formaldehyde + H+ + 16S-rRNA-cytidine1402
  unnamed reaction, rxn60729; MetaCyc RXN-21235
ATP + ADP <=> ATP + ADP
  ATP:ADP phosphatransferase, rxn60730; KEGG R00124
Phenol + Arylsulfate <=> Phenol + Arylsulfate
  Arylsulfate:phenol sulfotransferase, rxn60731; KEGG R02996
alpha-D-Aldosyl beta-D-fructoside + D-Aldose <=> alpha-D-Aldosyl beta-D-fructoside + D-Aldose
  alpha-D-Aldosyl-beta-D-fructoside:aldose 1-beta-D-fructosyltransferase, rxn60732; KEGG R04422
[enzyme]-lysine + N-(4-Aminobutylidene)-[enzyme]-lysine <=> [enzyme]-lysine + N-(4-Aminobutylidene)-[enzyme]-lysine
  N-(4-aminobutylidene)-[enzyme]-lysine:[eIF5A-precursor]-lysine N-4-aminobutylidenetransferase, rxn60733; KEGG R07480
Amino acid + 2-Oxo acid <=> Amino acid + 2-Oxo acid
  amino acid:2-oxo-acid aminotransferase, rxn60734; KEGG R08679
Aryl-sulfates + Phenols <=> Aryl-sulfates + Phenols
  unnamed reaction, rxn60735; MetaCyc ARYLSULFATE-SULFOTRANSFERASE-RXN
Phosphate <=> Phosphate
  unnamed reaction, rxn60736; MetaCyc RXN-22388
Methylarsonite <=> Methylarsonite
  unnamed reaction, rxn60737; MetaCyc RXN-22318
Protein-Histidines + PTSH-PHOSPHORYLATED <=> Protein-Histidines + PTSH-PHOSPHORYLATED
  unnamed reaction, rxn60738; MetaCyc RXN-17355
Arsenite <=> Arsenite
  unnamed reaction, rxn60739; MetaCyc RXN-22315, RXN-22316, RXN-22317
Thiouracil <=> Thiouracil
  unnamed reaction, rxn60740; MetaCyc RXN-19525
4-Hydroxy-2-quinolone <=> 4-Hydroxy-2-quinolone
  unnamed reaction, rxn60741; MetaCyc RXN-12950
alpha-D-Aldosyl beta-D-fructoside + D-Aldoses <=> alpha-D-Aldosyl beta-D-fructoside + D-Aldoses
  unnamed reaction, rxn60742; MetaCyc ALDOSE-BETA-FRUCTOSYLTRANSFERASE-RXN
2,3,6-Trihydroxypyridine <=> 2,3,6-Trihydroxypyridine
  unnamed reaction, rxn60743; MetaCyc RXN-13070
3,4-Dihydroxypyridine <=> 3,4-Dihydroxypyridine
  unnamed reaction, rxn60746; MetaCyc RXN-12947
Galactose <=> Galactose
  unnamed reaction, rxn60749; MetaCyc RXN-14409
partially N-deacetylated poly-beta-1,6-N-acetyl-D-glucosamine <=> partially N-deacetylated poly-beta-1,6-N-acetyl-D-glucosamine
  unnamed reaction, rxn60753; MetaCyc TRANS-RXN0-275
L-Cystine <=> L-Cystine
  unnamed reaction, rxn60755; MetaCyc TRANS-RXN0-507
H2S <=> H2S
  unnamed reaction, rxn60763; dG'0 0.0 +/- 0.0 kcal/mol (Group contribution); MetaCyc RXN-22286, RXN-22287
1-4-alpha-D-Glucan + 1-6-alpha-D-glucan <=> 1-4-alpha-D-Glucan + 1-6-alpha-D-glucan
  unnamed reaction, rxn60769; MetaCyc DEXTRIN-DEXTRANASE-RXN
L-Arabinose <=> L-Arabinose
  unnamed reaction, rxn60771; MetaCyc RXN-14808
Acetate <=> Acetate
  unnamed reaction, rxn60772; MetaCyc RXN-22319
D-Galacturonate <=> D-Galacturonate
  unnamed reaction, rxn60774; MetaCyc RXN-14753
Glucuronate <=> Glucuronate
  unnamed reaction, rxn60775; MetaCyc RXN-14693
Methylarsonate <=> Methylarsonate
  unnamed reaction, rxn60776; MetaCyc RXN-22348
H2CO3 <=> H2CO3
  unnamed reaction, rxn60777; dG'0 0.0 +/- 0.0 kcal/mol (Group contribution); MetaCyc RXN-18031, RXN-18032
2 Inulin <=> Inulin + Inulin
  unnamed reaction, rxn60778; MetaCyc 2.4.1.100-RXN
2-Quinolone <=> 2-Quinolone
  unnamed reaction, rxn60779; MetaCyc RXN-12948
1,2-Diacyl-sn-glycerol + Lecithin <=> 1,2-Diacyl-sn-glycerol + Lecithin
  unnamed reaction, rxn60780; MetaCyc RXN-12386
Lactate <=> Lactate
  unnamed reaction, rxn60781; dG'0 0.0 +/- 0.7 kcal/mol (Group contribution); MetaCyc RXN-22607
D-Altrose <=> D-Altrose
  unnamed reaction, rxn60782; MetaCyc RXN-14850
D-Allose <=> D-Allose
  unnamed reaction, rxn60783; MetaCyc RXN-14747
D-Mannose <=> D-Mannose
  unnamed reaction, rxn60784; MetaCyc RXN-14500
D-Lactate <=> D-Lactate
  unnamed reaction, rxn60785; dG'0 0.0 +/- 0.7 kcal/mol (Group contribution); MetaCyc RXN-22604
Selenide <=> Selenide
  unnamed reaction, rxn60786; MetaCyc RXN-22285
MDO-D-Glucoses + CPD-16400 <=> MDO-D-Glucoses + CPD-16400
  unnamed reaction, rxn60787; MetaCyc PGLYCEROLTRANSII-RXN
Cacodylate <=> Cacodylate
  unnamed reaction, rxn60788; MetaCyc RXN-22349
2 1-4-alpha-D-Glucan <=> 2 1-4-alpha-D-Glucan
  unnamed reaction, rxn60789; MetaCyc 2.4.1.161-RXN
NH3 <=> NH3
  unnamed reaction, rxn60790; dG'0 0.0 +/- 0.0 kcal/mol (Group contribution); MetaCyc RXN-11811
L-Lactate <=> L-Lactate
  unnamed reaction, rxn60792; dG'0 0.0 +/- 0.7 kcal/mol (Group contribution); MetaCyc RXN-22605
KDO <=> KDO
  unnamed reaction, rxn60793; MetaCyc RXN-18392
3-Methyl-quinolin-2-ol <=> 3-Methyl-quinolin-2-ol
  unnamed reaction, rxn60794; MetaCyc RXN-13705
UDP-glucose + 1-3-beta-D-Glucans <=> UDP + 1-3-beta-D-Glucans
  unnamed reaction, rxn60800; MetaCyc 13-BETA-GLUCAN-SYNTHASE-RXN; not balanced as written (MI:C:-6/H:-11/O:-5|CI:-1)
UDP-glucose + 1-3-alpha-D-Glucans <=> UDP + 1-3-alpha-D-Glucans
  unnamed reaction, rxn60801; MetaCyc ALPHA-13-GLUCAN-SYNTHASE-RXN; not balanced as written (MI:C:-6/H:-11/O:-5|CI:-1)
UDP-glucose + CELLULOSE <=> UDP + CELLULOSE
  unnamed reaction, rxn60802; MetaCyc CELLULOSE-SYNTHASE-UDP-FORMING-RXN; not balanced as written (MI:C:-6/H:-11/O:-5|CI:-1)
UDP-glucose + 1-4-beta-D-Glucan <=> UDP + 1-4-beta-D-Glucan
  unnamed reaction, rxn60803; MetaCyc RXN-12419; not balanced as written (MI:C:-6/H:-11/O:-5|CI:-1)
UDP-glucose + 1-6-beta-D-Glucan <=> UDP + 1-6-beta-D-Glucan
  unnamed reaction, rxn60804; MetaCyc RXN-16965; not balanced as written (MI:C:-6/H:-11/O:-5|CI:-1)
UDP-glucose + POLY-GLUCOSYLATED-GLYCOGENINS <=> UDP + POLY-GLUCOSYLATED-GLYCOGENINS
  unnamed reaction, rxn60805; MetaCyc RXN-7668; not balanced as written (MI:C:-6/H:-11/O:-5|CI:-1)
H2O + Glycogens <=> D-Glucose + Glycogens
  unnamed reaction, rxn60806; MetaCyc 3.2.1.3-RXN; not balanced as written (MI:C:6/H:10/O:5)
H2O + 1-3-beta-D-Glucans <=> D-Glucose + 1-3-beta-D-Glucans
  unnamed reaction, rxn60807; MetaCyc 3.2.1.39-RXN; not balanced as written (MI:C:6/H:10/O:5)
H2O + 1-3-alpha-D-Glucans <=> D-Glucose + 1-3-alpha-D-Glucans
  unnamed reaction, rxn60808; MetaCyc 3.2.1.59-RXN, 3.2.1.84-RXN; not balanced as written (MI:C:6/H:10/O:5)
H2O + 1-4-beta-D-Glucan <=> D-Glucose + 1-4-beta-D-Glucan
  unnamed reaction, rxn60809; MetaCyc 3.2.1.74-RXN; not balanced as written (MI:C:6/H:10/O:5)
H2O + 1-4-alpha-D-Glucan <=> D-Glucose + 1-4-alpha-D-Glucan
  unnamed reaction, rxn60810; MetaCyc MALTODEXGLUCOSID-RXN; not balanced as written (MI:C:6/H:10/O:5)
H2O + Inulin <=> D-Fructose + Inulin
  unnamed reaction, rxn60811; MetaCyc 3.2.1.153-RXN; not balanced as written (MI:C:6/H:10/O:5)
H2O + Levan <=> D-Fructose + Levan
  unnamed reaction, rxn60812; MetaCyc 3.2.1.154-RXN; not balanced as written (MI:C:6/H:10/O:5)
GDP-mannose + Glucomannans <=> GDP + Glucomannans
  unnamed reaction, rxn60813; MetaCyc 2.4.1.32-RXN; not balanced as written (MI:C:-6/H:-11/O:-5|CI:-1)
GDP-mannose + Mannan <=> GDP + Mannan
  mannan synthase activity, rxn60814; MetaCyc RXN-10795; not balanced as written (MI:C:-6/H:-11/O:-5|CI:-1)
GDP-mannose + CPD-18911 <=> GDP + CPD-18911
  unnamed reaction, rxn60815; MetaCyc RXN-20951; not balanced as written (MI:C:-6/H:-11/O:-5|CI:-1)
H2O + beta-1-3-Galactans <=> Galactose + beta-1-3-Galactans
  unnamed reaction, rxn60816; MetaCyc 3.2.1.145-RXN; not balanced as written (MI:C:6/H:10/O:5)
H2O + beta-1-6-Galactan <=> Galactose + beta-1-6-Galactan
  unnamed reaction, rxn60817; MetaCyc RXN-19762; not balanced as written (MI:C:6/H:10/O:5)
H2O + beta-1-4-Galactan <=> Galactose + beta-1-4-Galactan
  unnamed reaction, rxn60818; MetaCyc RXN-19764; not balanced as written (MI:C:6/H:10/O:5)
Phosphate + CPD-3602 <=> Glucose-1-phosphate + CPD-3602
  unnamed reaction, rxn60819; MetaCyc 13-BETA-GLUCAN-PHOSPHORYLASE-RXN; not balanced as written (MI:C:6/H:10/O:5)
Phosphate + 1-3-beta-D-Glucans <=> Glucose-1-phosphate + 1-3-beta-D-Glucans
  unnamed reaction, rxn60820; MetaCyc 13-BETA-OLIGOGLUCAN-PHOSPHORYLASE-RXN; not balanced as written (MI:C:6/H:10/O:5)
Phosphate + Maltodextrins <=> Glucose-1-phosphate + Maltodextrins
  unnamed reaction, rxn60821; MetaCyc RXN-12171; not balanced as written (MI:C:6/H:10/O:5)
Phosphate + Linear-Malto-Oligosaccharides <=> Glucose-1-phosphate + Linear-Malto-Oligosaccharides
  unnamed reaction, rxn60822; MetaCyc RXN-12392; not balanced as written (MI:C:6/H:10/O:5)
Phosphate + 1-2-Beta-D-Glucans <=> Glucose-1-phosphate + 1-2-Beta-D-Glucans
  unnamed reaction, rxn60823; MetaCyc RXN-15696; not balanced as written (MI:C:6/H:10/O:5)
Phosphate + 1-4-alpha-D-Glucan <=> Glucose-1-phosphate + 1-4-alpha-D-Glucan
  unnamed reaction, rxn60824; MetaCyc RXN0-5184; not balanced as written (MI:C:6/H:10/O:5)
Sucrose + 1-6-alpha-D-glucan <=> D-Fructose + 1-6-alpha-D-glucan
  unnamed reaction, rxn60825; MetaCyc 2.4.1.125-RXN; not balanced as written (MI:C:-6/H:-10/O:-5)
Sucrose + 1-4-alpha-D-Glucan <=> D-Fructose + 1-4-alpha-D-Glucan
  unnamed reaction, rxn60826; MetaCyc AMYLOSUCRASE-RXN; not balanced as written (MI:C:-6/H:-10/O:-5)
Sucrose + 1-3-alpha-D-Glucans <=> D-Fructose + 1-3-alpha-D-Glucans
  unnamed reaction, rxn60827; MetaCyc RXN-20085; not balanced as written (MI:C:-6/H:-10/O:-5)
H2O + Chitosan <=> GLUM + Chitosan
  unnamed reaction, rxn60828; MetaCyc 3.2.1.165-RXN; not balanced as written (MI:C:6/H:12/N:1/O:4|CI:1)
H2O + CHITIN <=> N-Acetyl-D-glucosamine + CHITIN
  unnamed reaction, rxn60829; MetaCyc RXN-18082; not balanced as written (MI:C:8/H:13/N:1/O:5)
Sucrose + Levan <=> D-Glucose + Levan
  unnamed reaction, rxn60830; MetaCyc LEVANSUCRASE-RXN; not balanced as written (MI:C:-6/H:-10/O:-5)
Sucrose + Inulin <=> D-Glucose + Inulin
  unnamed reaction, rxn60831; MetaCyc RXN-15518; not balanced as written (MI:C:-6/H:-10/O:-5)
ATP + L-Glutamate + THF-GLU-N <=> ADP + Phosphate + THF-GLU-N
  unnamed reaction, rxn60832; MetaCyc FOLYLPOLYGLUTAMATESYNTH-RXN; not balanced as written (MI:C:-5/H:-7/N:-1/O:-3)
ATP + L-Glutamate + FORMYL-THF-GLU-N <=> ADP + Phosphate + FORMYL-THF-GLU-N
  unnamed reaction, rxn60833; MetaCyc FORMYLTHFGLUSYNTH-RXN; not balanced as written (MI:C:-5/H:-7/N:-1/O:-3)
ATP + L-Glutamate + Poly-Gamma-D-Glutamate <=> ADP + Phosphate + Poly-Gamma-D-Glutamate
  unnamed reaction, rxn60834; MetaCyc RXN-12798; not balanced as written (MI:C:-5/H:-7/N:-1/O:-3)
ATP + L-Glutamate + N5-Formyl-THF-Glu-N <=> ADP + Phosphate + N5-Formyl-THF-Glu-N
  unnamed reaction, rxn60835; MetaCyc RXN-6341; not balanced as written (MI:C:-5/H:-7/N:-1/O:-3)
ATP + L-Glutamate + METHYLENE-THF-GLU-N <=> ADP + Phosphate + METHYLENE-THF-GLU-N
  unnamed reaction, rxn60836; MetaCyc RXN0-2921; not balanced as written (MI:C:-5/H:-7/N:-1/O:-3)
H2O + 1-3-beta-D-Glucans <=> alpha-D-Glucose + 1-3-beta-D-Glucans
  unnamed reaction, rxn60837; MetaCyc 3.2.1.58-RXN; not balanced as written (MI:C:6/H:10/O:5)
GlcNAc-(1->4)-MurNAc(oyl-L-Ala-gamma-D-Glu-L-Lys-D-Ala-D-Ala)-diphosphoundecaprenol + Peptidoglycan-with-L-lysine-pentapeptide <=> Bactoprenyl diphosphate + Peptidoglycan-with-L-lysine-pentapeptide
  unnamed reaction, rxn60838; MetaCyc RXN-15521; not balanced as written (MI:C:-39/H:-64/N:-8/O:-19)
Isopentenyldiphosphate + POLY-CIS-POLYPRENYL-DIPHOSPHATE <=> PPi + POLY-CIS-POLYPRENYL-DIPHOSPHATE
  unnamed reaction, rxn60839; MetaCyc 2.5.1.20-RXN; not balanced as written (MI:C:-5/H:-8)
Isopentenyldiphosphate + Rubbers <=> PPi + Rubbers
  unnamed reaction, rxn60840; MetaCyc RXN-9137; not balanced as written (MI:C:-5/H:-8)
Phosphate + ssRNAs <=> Nucleoside-Diphosphates + ssRNAs
  unnamed reaction, rxn60841; MetaCyc 2.7.7.8-RXN; not balanced as written (MI:C:5/H:7/O:5/P:1/R:2)
Phosphate + RNA-Holder <=> Nucleoside-Diphosphates + RNA-Holder
  unnamed reaction, rxn60842; MetaCyc TRNA-NUCLEOTIDYLTRANSFERASE-RXN; not balanced as written (MI:C:5/H:7/O:5/P:1/R:2)
H2O + DNA-N <=> DNA-N + Deoxy-Ribonucleoside-Monophosphates
  unnamed reaction, rxn60843; MetaCyc 3.1.11.1-RXN; not balanced as written (MI:C:5/H:6/O:5/P:1/R:1|CI:-2)
H2O + Double-Stranded-DNAs <=> Double-Stranded-DNAs + Nucleoside-Monophosphates
  unnamed reaction, rxn60844; MetaCyc 3.1.11.3-RXN; not balanced as written (MI:C:5/H:5/O:5/P:1/R:2|CI:-2)
H2O + Oligonucleotides <=> Nucleoside-Monophosphates + Oligonucleotides
  unnamed reaction, rxn60845; MetaCyc 3.1.4.1-RXN; not balanced as written (MI:C:5/H:5/O:5/P:1/R:2|CI:-2)
H2O + 3-Hydroxy-Terminated-DNAs <=> 3-Hydroxy-Terminated-DNAs + Deoxy-Ribonucleoside-Monophosphates
  unnamed reaction, rxn60846; MetaCyc 3.1.11.2-RXN; not balanced as written (MI:C:5/H:6/O:5/P:1/R:1|CI:-2)
H2O + Linear-Malto-Oligosaccharides <=> Maltose + Linear-Malto-Oligosaccharides
  unnamed reaction, rxn60847; MetaCyc RXN-12384; not balanced as written (MI:C:12/H:20/O:10)
H2O + 1-4-alpha-D-Glucan <=> Maltose + 1-4-alpha-D-Glucan
  unnamed reaction, rxn60848; MetaCyc RXN-1827; not balanced as written (MI:C:12/H:20/O:10)
H2O + 1-4-alpha-D-Glucan <=> Maltohexaose + 1-4-alpha-D-Glucan
  unnamed reaction, rxn60849; MetaCyc 3.2.1.98-RXN, RXN0-5181; not balanced as written (MI:C:36/H:60/O:30)
Chondroitin-Sulfate-A <=> 4-Deoxy-beta-D-gluc-4-enuronosyl-(1,3)-N-acetyl-D-galactosamine 4-sulfate + Chondroitin-Sulfate-A
  unnamed reaction, rxn60850; MetaCyc 4.2.2.21-RXN; not balanced as written (MI:C:14/H:19/N:1/O:14/S:1|CI:-2)
Dermatan-Sulfate <=> 4-Deoxy-beta-D-gluc-4-enuronosyl-(1,3)-N-acetyl-D-galactosamine 4-sulfate + Dermatan-Sulfate
  unnamed reaction, rxn60851; MetaCyc RXN-11577; not balanced as written (MI:C:14/H:19/N:1/O:14/S:1|CI:-2)
DNA-N + Deoxy-Ribonucleoside-Triphosphates <=> PPi + DNA-N
  unnamed reaction, rxn60852; MetaCyc DNA-DIRECTED-DNA-POLYMERASE-RXN, DNA-NUCLEOTIDYLEXOTRANSFERASE-RXN, RNA-DIRECTED-DNA-POLYMERASE-RXN; not balanced as written (MI:C:-5/H:-8/O:-5/P:-1/R:-1)
Nucleoside-Triphosphates + RNA-Holder <=> PPi + RNA-Holder
  unnamed reaction, rxn60853; MetaCyc DNA-DIRECTED-RNA-POLYMERASE-RXN, RNA-DIRECTED-RNA-POLYMERASE-RXN; not balanced as written (MI:C:-5/H:-7/O:-5/P:-1/R:-2)
GlcNAc-(1->4)-MurNAc-pentapeptide-diphosphoundecaprenol + CPD-17927 <=> Bactoprenyl diphosphate + CPD-17927
  unnamed reaction, rxn60854; MetaCyc RXN-16650; not balanced as written (MI:C:-40/H:-63/N:-8/O:-21|CI:1)
Phosphate + Short-Mannan <=> D-Mannose1-phosphate + Short-Mannan
  unnamed reaction, rxn60855; MetaCyc RXN-15202; not balanced as written (MI:C:6/H:10/O:5)
Phosphate + CPD-18911 <=> D-Mannose1-phosphate + CPD-18911
  unnamed reaction, rxn60856; MetaCyc RXN-17502; not balanced as written (MI:C:6/H:10/O:5)